MNXR185697: reaction in the MetaNetX namespace

Reaction: 12-ethyl-8-isobutylbacteriochlorophyllide c + S-adenosyl-L-methionine + H2O = 12-ethyl-71-hydroxy-8-isobutylbacteriochlorophyllide c + 5'-deoxyadenosine + H(+) + L-methionine
Mass and charge balanced.
Compounds:
- 12-ethyl-8-isobutylbacteriochlorophyllide c (MNXM1100737; seedM:cpd34179), C37H42MgN4O4, charge -1, SMILES CCC1=C2C=C3C(CC(C)C)=C(C)C4=CC5=C([C@@H](C)O)C(C)=C6C(C)=C7[C@@H](C)[C@H](CCC(=O)[O-])C8=C9CC(=O)C1=C9N2[Mg](N56)(N78)~N43
- S-adenosyl-L-methionine (MNXM1363767; chebi:59789), C15H23N6O5S, charge 1, SMILES C[S+](CC[C@H]([NH3+])C(=O)[O-])C[C@H]1O[C@@H](N2C=NC3=C2N=CN=C3N)[C@H](O)[C@@H]1O
- H2O (WATER; mnx:WATER), H2O, charge 0, SMILES [H]O[H]
- 12-ethyl-71-hydroxy-8-isobutylbacteriochlorophyllide c (MNXM1100891; seedM:cpd35510), C37H42MgN4O5, charge -1, SMILES CCC1=C2C=C3C(CC(C)C)=C(CO)C4=CC5=C(C(C)O)C(C)=C6C(C)=C7[C@@H](C)[C@H](CCC(=O)[O-])C8=C9CC(=O)C1=C9N2[Mg](N56)(N78)~N43
- 5'-deoxyadenosine (MNXM1103313; chebi:17319), C10H13N5O3, charge 0, SMILES C[C@H]1O[C@@H](N2C=NC3=C2N=CN=C3N)[C@H](O)[C@@H]1O
- H(+) (MNXM1; mnx:PROTON), H, charge 1, SMILES [H+]
- L-methionine (MNXM738804; chebi:57844), C5H11NO2S, charge 0, SMILES CSCC[C@H]([NH3+])C(=O)[O-]

The same reaction in each source database:
- ModelSEED rxn44388: H2O + S-Adenosyl-L-methionine + 12-ethyl-8-isobutylbacteriochlorophyllide c = L-Methionine + H+ + 5'-Deoxyadenosine + 12-ethyl-71-hydroxy-8-isobutylbacteriochlorophyllide c
